Relations of Homo sapiens OR13C5 in Comparative Toxicogenomics Database, through Pathway Commons
This database curates links between chemicals and genes. Its gene-to-gene pairs are inferred by rule, often only because both genes are linked to the same chemical, so the cited papers may not show a direct effect.

OR13C5 is affected by CGP 52608 [PMID 28238834]; disodium selenite [PMID 18175754].
OR13C5 is in a complex with RORA.